Data on one enzyme class from the literature (BRENDA) (part 2 of 6)
Reaction: shikimate + NADP+ = 3-dehydroshikimate + NADPH + H+

Vogan, E. Shikimate dehydrogenase structure reveals novel fold (2003), Structure, 11, 902-903.
Organisms: Methanocaldococcus jannaschii
Natural substrates and products: fourth enzyme in the shikimate biosynthetic pathway
Cofactors: dinucleotide cofactor binding domain structure is a Rossmann fold
Subunits: the structure reveals an enzyme with a deep cleft, which contains the active site, formed at the junction of two domains. The C-terminal domain is easily recognizable as a Rossmann fold dinucleotide binding domain, responsible for binding the NADP cofactor. The N-terminal substrate binding and dimerization domain, an alpha-beta-alpha sandwich, represents a unique topological fold, structure modeling

Ding, L.; Hofius, D.; Hajirezaei, M.R.; Fernie, A.R.; Boernke, F.; Sonnewald, U. Functional analysis of the essential bifunctional tobacco enzyme 3-dehydroquinate dehydratase/shikimate dehydrogenase in transgenic tobacco plants (2007), J. Exp. Bot., 58, 2053-2067.
Organisms: Nicotiana tabacum
Natural substrates and products: L-quinate + NADP+ <=> 3-dehydroquinate + NADPH + H+; the cytosolic shikimate synthesis cannot complement loss of the plastidial pathway; shikimate + NAD+ <=> 3-dehydroshikimate + NADH + H+; shikimate + NADP+ <=> 3-dehydroshikimate + NADPH + H+
Substrates and products: 3-dehydroshikimate + NADPH -> shikimate + NADP+; the enzyme also shows 3-dehydroquinate dehydratase activity, EC 4.2.1.10; shikimate + NADP+ -> 3-dehydroshikimate + NADPH + H+
Cofactors: NADP+; NADPH
KM: 0.031 mM for NADP+ (22°C, pH 9.0); 0.13 mM for shikimate (22°C, pH 9.0)
Localisation: chloroplast (DHD/SHD-1 containing a plastidic targeting sequence); cytosol (DHD/SHD-2); cytosol (exclusively cytosolic); plastid
Source tissue: leaf
Variants: cytosolic isoform cannot complement loss of the plastidial isoform; expression of endogenous DHD/SHD-1 is suppressed by RNAi in transgenic tobacco plants, the transgenic lines with less than 40% of wild-type activity display severe growth retardation and reduced content of aromatic amino acids and downstream products such as cholorogenic acid and lignin, but accumulation of dehydroquinate and shikimate, possibly due to existence of a parallel extra-plastidic shikimate pathway into which dehydroquinate is diverted with a second gene DHD/SHD-2 in tobacco lacking a plastidic targeting sequence, the cytosolic shikimate synthesis cannot complement loss of the plastidial pathway, phenotype, overview; suppression of shikimate dehydrogenase activity by RNAi. Transgenic lines with less than 40% of wild-type activity display severe growth retardation and reduced content of aromatic amino acids and downstream products such as cholorogenic acid and lignin. Dehydroquinate, the substrate of the enzyme, accumulates, and due to a second, cytosolic enzyme, the product, shikimate accumulates
pH optimum: 6.8-7.2 (formation of shikimate); 9-9.4 (formation of 3-dehydroshikimate); 9 (assay at)
Temperature optimum: 22 °C (assay at room temperature); 30-45 °C
Cloning: DNA and amino acid sequence determination and analysis; DNA and amino acid sequence determination and analysis, expression of Hs6-tagged isozyme 1 in Escherichia coli, transfection of Nicotina plants; expression in Escherichia coli
Purification: recombinant protein

Schoepe, J.; Niefind, K.; Schomburg, D. 1.6 A structure of an NAD(+)-dependent quinate dehydrogenase from Corynebacterium glutamicum (2008), Acta Crystallogr. Sect. D, 64, 803-809.
Organisms: Corynebacterium glutamicum
Reaction and mechanism: shikimate + NADP+ = 3-dehydroshikimate + NADPH + H+ (active-site base is K92. After the binding of quinate and NAD+, the oxygen of the C3-OH of quinate forms a hydrogen bond to the side chain of the conserved T88 and K92 functions as the active-site base to remove the proton on the C3-OH. Simultaneously,a hydride is transferred from C3 of quinate to NAD+)
Substrates and products: quinate + NAD+ -> 3-dehydroquinate + NADH + H+ (in contrast to shikimate, quinate may form a hydrogen bond to the NAD+, and the hydroxyl group of a active-site threonine hydrogen bonds to quinate more effectively than shikimate resulting in a lower Michaelis constant and higher catalytic efficiency for quinate); shikimate + NAD+ -> 3-dehydroshikimate + NADH + H+
Cofactors: NAD+ (preferred over NADP+); NADP+ (turnover number decreases by more than 300fold when NADP+ is used instead of NAD+, regardless of substrate shikimate or quinate)
KM: 10.2 mM for quinate (pH 9.0, 30°C); 46.6 mM for shikimate (pH 10.0, 30°C)
kcat: 61.9 s-1 for quinate (pH 9.0, 30°C); 85.2 s-1 for shikimate (pH 10.0, 30°C)
Crystal structure: diffraction to 1.6 A

Fonseca, I.O.; Silva, R.G.; Fernandes, C.L.; de Souza, O.N.; Basso, L.A.; Santos, D.S. Kinetic and chemical mechanisms of shikimate dehydrogenase from Mycobacterium tuberculosis (2007), Arch. Biochem. Biophys., 457, 123-133.
Organisms: Mycobacterium tuberculosis, Mycobacterium tuberculosis H37Rv
Reaction and mechanism: shikimate + NADP+ = 3-dehydroshikimate + NADPH + H+ (steady-state ordered bi-bi kinetic mechanism. The hydride transferred from NADPH and protons transferred from the solvent in the catalytic cycle are not significantly rate limiting in the overall reaction. Both hydride and proton transfers are concerted, and acid/base chemistry takes place in catalysis and substrate binding) [Mycobacterium tuberculosis]
Substrates and products: 3-dehydroshikimate + NADPH -> shikimate + NADP+ [Mycobacterium tuberculosis, Mycobacterium tuberculosis H37Rv]
Inhibitors (-): NADP+ (product inhibition, competitive versus NADPH, noncompetitive versus 3-dehydroshikimate) [Mycobacterium tuberculosis]; shikimate (product inhibition, noncompetitive versus NADPH, competitive versus 3-dehydroshikimate) [Mycobacterium tuberculosis]
KM: 0.034 mM for NADPH (25°C, pH 7.3) [Mycobacterium tuberculosis]; 0.044 mM for 3-dehydroshikimate (25°C, pH 7.3) [Mycobacterium tuberculosis]
kcat: 0.078 s-1 for 3-dehydroshikimate (25°C, pH 7.3) [Mycobacterium tuberculosis]

Gan, J.; Wu, Y.; Prabakaran, P.; Gu, Y.; Li, Y.; Andrykovitch, M.; Liu, H.; Gong, Y.; Yan, H.; Ji, X. Structural and biochemical analyses of shikimate dehydrogenase AroE from Aquifex aeolicus: implications for the catalytic mechanism (2007), Biochemistry, 46, 9513-9522.
Organisms: Aquifex aeolicus
Reaction and mechanism: shikimate + NADP+ = 3-dehydroshikimate + NADPH + H+ (the active enzyme for dehydrogenation of shikimate contains a deprotonated K70 residue, a deprotonated D106, and a protonated Y216. The hydride transfer and the deprotonation of the 3-hydroxyl group of shikimate proceed in a concerted manner. K70 functions as a general base and becomes protonated in the dehydrogenation reaction. The proton is then transferred to the bulk solvent via the short proton-conducting wire. D106 plays a critical role in the transfer of the proton to the bulk solvent)
Substrates and products: shikimate + NADP+ -> 3-dehydroshikimate + NADPH + H+
KM: 0.0424 mM for NADP+ (25°C, pH 9.0); 0.0424 mM for shikimate (25°C, pH 9.0)
kcat: 55 s-1 for shikimate (25°C, pH 9.0)
Crystal structure: apo-enzyme and in complex with both shikimate and NADP+, which assumes the closed conformation
Cloning: expression in Escherichia coli in native and His-tagged form

Singh, S.A.; Christendat, D. The DHQ-dehydroshikimate-SDH-shikimate-NADP(H) complex: insights into metabolite transfer in the shikimate pathway (2007), Cryst. Growth Des., 7, 2153-2160.
Organisms: Arabidopsis thaliana
Reaction and mechanism: shikimate + NADP+ = 3-dehydroshikimate + NADPH + H+ (the pro-R hydrogen of the nicotinamide C4 is 3.35 A from the C3 of shikimate. The catalytic K385 and D423 residues are proximal to the C3-hydroxyl of shikimate, which is deprotonated in the oxidation reaction. The enzyme adopts a concave architecture that places the active sites in a face-to-face arrangement)
Substrates and products: shikimate + NADP+ -> 3-dehydroshikimate + NADPH + H+
KM: 0.062 mM for NADP+ (mutant T381S, 22°C); 0.068 mM for NADP+ (mutant H335A, 22°C); 0.0928 mM for NADP+ (mutant T381A, 22°C); 0.107 mM for NADP+ (mutant T422S, 22°C); 0.131 mM for NADP+ (wild-type, 22°C); 0.156 mM for NADP+ (mutant T407A, 22°C); 0.159 mM for NADP+ (mutant Q78L, 22°C); 0.459 mM for shikimate (mutant T381S, 22°C); 0.556 mM for shikimate (mutant T381A, 22°C); 0.626 mM for shikimate (mutant H335A, 22°C); 0.685 mM for shikimate (wild-type, 22°C); 0.92 mM for shikimate (mutant Q78L, 22°C); 1.022 mM for shikimate (mutant T407A, 22°C); 1.09 mM for shikimate (mutant T422S, 22°C); 4.466 mM for shikimate (mutant Q582L, 22°C); 7.12 mM for shikimate (mutant N406A, 22°C)
kcat: 0.174 s-1 for shikimate (mutant N406A, 22°C); 0.346 s-1 for shikimate (mutant Q582L, 22°C); 4.51 s-1 for NADP+ (mutant Q78L, 22°C); 7.3 s-1 for shikimate (mutant Q78L, 22°C); 15.1 s-1 for NADP+ (mutant T381A, 22°C); 16.8 s-1 for shikimate (mutant T381A, 22°C); 34 s-1 for NADP+ (mutant H335A, 22°C); 42 s-1 for shikimate (mutant H335A, 22°C); 43.3 s-1 for NADP+ (mutant T422S, 22°C); 46.3 s-1 for shikimate (mutant T422S, 22°C); 52.1 s-1 for NADP+ (mutant T407A, 22°C); 66.6 s-1 for shikimate (mutant T407A, 22°C); 105 s-1 for NADP+ (mutant T381S, 22°C); 114 s-1 for shikimate (mutant T381S, 22°C); 399 s-1 for NADP+ (wild-type, 22°C); 428 s-1 for shikimate (wild-type, 22°C)
Variants: H335A (site-directed mutagenesis, tenfold decrease in kcat value); N406A (site-directed mutagenesis, very strong decrease in kcat value); Q578L (site-directed mutagenesis, sixtyfold decrease in kcat value); Q582L (site-directed mutagenesis, very strong decrease in kcat value); T381A (site-directed mutagenesis, more than twentyfold decrease in kcat value); T381S (site-directed mutagenesis, fourfold decrease in kcat value, slight decrease in Km value); T407A (site-directed mutagenesis, 6.5fold decrease in kcat value, increase in Km-value); T422S (site-directed mutagenesis, tenfold decrease in kcat value)
Crystal structure: in complex with shikimate, and in ternary complex with shikimate and NADP+
Cloning: expression in Escherichia coli

Bagautdinov, B.; Kunishima, N. Crystal structures of shikimate dehydrogenase AroE from Thermus thermophilus HB8 and its cofactor and substrate complexes: insights into the enzymatic mechanism (2007), J. Mol. Biol., 373, 424-438.
Organisms: Thermus thermophilus, Thermus thermophilus HB8 / ATCC 27634 / DSM 579
Crystal structure: ligand-free form, binary complexes with NADP+ or substrate shikimate, and ternary complex with both NADP+ and shikimate. Structures of the closed subunits with and without NADP(H) show no significant difference. Residues K64 and D100 are involved in hydride transfer [Thermus thermophilus]

Arcuri, H.A.; Borges, J.C.; Fonseca, I.O.; Pereira, J.H.; Neto, J.R.; Basso, L.A.; Santos, D.S.; de Azevedo, W.F. Structural studies of shikimate 5-dehydrogenase from Mycobacterium tuberculosis (2008), Proteins, 72, 720-730.
Organisms: Mycobacterium tuberculosis
Thermal stability: 63 °C (melting temperature)
Crystal structure: homology modeling and circular dichroism study. NADP+ binding results in small conformational changes
Renaturation: enzyme is stable up to 50°C presenting a cooperative unfolding profile. Unfolding at 63°C is irreversible

Singh, S.; Stavrinides, J.; Christendat, D.; Guttman, D.S. A phylogenomic analysis of the shikimate dehydrogenases reveals broadscale functional diversification and identifies one functionally distinct subclass (2008), Mol. Biol. Evol., 25, 2221-2232.
Organisms: Pseudomonas putida, Pseudomonas putida KT 2240, Pseudomonas putida KT2440
Natural substrates and products: quinate + NAD+ <=> 3-dehydroquinate + NADH + H+ (the fourth enzyme in the shikimate pathway) [Pseudomonas putida, Pseudomonas putida KT 2240]; shikimate + NAD+ <=> 3-dehydroshikimate + NADH + H+ [Pseudomonas putida, Pseudomonas putida KT 2240]; shikimate + NADP+ <=> 3-dehydroshikimate + NADPH + H+ (the fourth enzyme in the shikimate pathway) [Pseudomonas putida, Pseudomonas putida KT 2240]
Substrates and products: broad extent to which the SDH enzyme superfamily has diversified. 5 evolutionarily distinct SDH homologs in the genome of the common soil-inhabiting bacterium, Pseudomonas putida KT2440 [Pseudomonas putida KT2440]; quinate + NAD(P)+ -> 3-dehydroquinate + NAD(P)H + H+ [Pseudomonas putida KT2440]; shikimate + NAD(P)+ -> 3-dehydroshikimate + NAD(P)H + H+ [Pseudomonas putida KT2440]; shikimate + NAD+ <=> 3-dehydroshikimate + NADH + H+ [Pseudomonas putida KT2440]
Cofactors: NAD(P)+ [Pseudomonas putida KT2440]; NAD+ [Pseudomonas putida]; NADP+ [Pseudomonas putida]
KM: no measurable activity with NAD+ [Pseudomonas putida]; no measurable activity with NADH+ [Pseudomonas putida]; no measurable activity with quinate [Pseudomonas putida]; no measurable activity with shikimate [Pseudomonas putida]; 0.0046 mM for shikimate (pH 8.8, presence of 2 mM NADP+) [Pseudomonas putida]; 0.0073 mM for NADP+ (pH 8.8, presence of 2 mM shikimate) [Pseudomonas putida]; 0.0786 mM for shikimate (pH 8.8, presence of 2 mM NAD+) [Pseudomonas putida]; 0.0786 mM for shikimate (in the presence of 2 mM NAD+) [Pseudomonas putida KT2440]; 0.105 mM for shikimate (pH 8.8, presence of 2 mM NADP+) [Pseudomonas putida]; 0.105 mM for shikimate (in the presence of 2 mM NADP+) [Pseudomonas putida KT2440]; 0.112 mM for NADP+ (pH 8.8, presence of 2 mM shikimate) [Pseudomonas putida]; 0.112 mM for NADP+ (in the presence of shikimate) [Pseudomonas putida KT2440]; 0.351 mM for shikimate (pH 8.8, presence of 2 mM NAD+) [Pseudomonas putida]; 0.572 mM for NAD+ (pH 8.8, presence of 2 mM shikimate) [Pseudomonas putida]; 0.783 mM for quinate (pH 8.8, presence of 2 mM NAD+) [Pseudomonas putida]; 1.083 mM for NAD+ (pH 8.8, presence of 2 mM quinate) [Pseudomonas putida]; 4.2 mM for shikimate (pH 8.8, presence of 2 mM NAD+) [Pseudomonas putida]; 5.4 mM for NAD+ (pH 8.8, presence of 2 mM shikimate) [Pseudomonas putida]; 5.43 mM for NAD+ (pH 8.8, presence of 2 mM shikimate) [Pseudomonas putida]; 5.43 mM for NAD+ (in the presence of shikimate) [Pseudomonas putida KT2440]
kcat: no measurable activity with NAD+ [Pseudomonas putida]; no measurable activity with NADH [Pseudomonas putida]; no measurable activity with NADH+ [Pseudomonas putida]; no measurable activity with quinate [Pseudomonas putida]; no measurable activity with shikimate [Pseudomonas putida]; 0.077 s-1 for NADP+ (in the presence of quinate) [Pseudomonas putida KT2440]; 0.16 s-1 for quinate (in the presence of 2 mM NADP+) [Pseudomonas putida KT2440]; 1.99 s-1 for shikimate (pH 8.8, presence of 2 mM NAD+) [Pseudomonas putida]; 1.99 s-1 for shikimate (in the presence of 2 mM NAD+) [Pseudomonas putida KT2440]; 5.3 s-1 for NADP+ (pH 8.8, presence of 2 mM shikimate) [Pseudomonas putida]; 5.3 s-1 for NADP+ (in the presence of shikimate) [Pseudomonas putida KT2440]; 5.8 s-1 for shikimate (pH 8.8, presence of 2 mM NADP+) [Pseudomonas putida]; 5.8 s-1 for shikimate (in the presence of 2 mM NADP+) [Pseudomonas putida KT2440]; 6.72 s-1 for NAD+ (pH 8.8, presence of 2 mM shikimate) [Pseudomonas putida]; 6.72 s-1 for NAD+ (in the presence of shikimate) [Pseudomonas putida KT2440]; 31.2 s-1 for shikimate (pH 8.8, presence of 2 mM NAD+) [Pseudomonas putida]; 31.2 s-1 for shikimate (in the presence of 2 mM NAD+) [Pseudomonas putida KT2440]; 37.7 s-1 for quinate (pH 8.8, presence of 2 mM NAD+) [Pseudomonas putida]; 40.7 s-1 for NAD+ (pH 8.8, presence of 2 mM quinate) [Pseudomonas putida]; 55.7 s-1 for shikimate (pH 8.8, presence of 2 mM NAD+) [Pseudomonas putida]; 61.1 s-1 for NAD+ (pH 8.8, presence of 2 mM shikimate) [Pseudomonas putida]; 97.1 s-1 for NAD+ (pH 8.8, presence of 2 mM shikimate) [Pseudomonas putida]; 97.1 s-1 for NAD+ (in the presence of shikimate) [Pseudomonas putida KT2440]; 261.5 s-1 for NADP+ (pH 8.8, presence of 2 mM shikimate) [Pseudomonas putida]; 261.5 s-1 for NADP+ (in the presence of shikimate) [Pseudomonas putida KT2440]; 266.2 s-1 for shikimate (pH 8.8, presence of 2 mM NADP+) [Pseudomonas putida]; 266.2 s-1 for shikimate (in the presence of 2 mM NADP+) [Pseudomonas putida KT2440]
pH optimum: 8.8 (assay at) [Pseudomonas putida]
Temperature optimum: 22 °C (assay at) [Pseudomonas putida]
Storage: 4°C, 10 mM Tris-HCl buffer, pH 7.5, 500 mM NaCl, 5% glycerol [Pseudomonas putida KT2440]
Cloning: five putative SDH-encoding genes amplified and cloned into either a modified pET28a vector or the p15TVLIC vector, a ligation-independent vector due to incompatible cloning sites between the insert and pET28.3. Expressed in either the Escherichia coli strain BL21 gold (p15TV-LIC constructs) or the Escherichia coli BL21CodonPlus (pET28.3constructs) [Pseudomonas putida KT2440]; SDH-encoding gene is amplified by polymerase chain reaction from Pseudomonas putida KT2440 genomic DNA using primers with incorporated restriction sites. Resulting product is cloned into a vector and expressed in the Escherichia coli strain BL21 with appropriate antibiotics. [Pseudomonas putida]; SDH-encoding gene is amplified by polymerase chain reaction from Pseudomonas putida KT2440 genomic DNA using primers with incorporated restriction sites. Resulting product is cloned into vector and expressed in the Escherichia coli strain BL21 with appropriate antibiotics. [Pseudomonas putida]
Purification: by nickel-nitrilotriacetic acid affinity chromatography [Pseudomonas putida KT2440]; Cultures with expressed SDH enzymes are incubated and then induced with 0.4 mM isopropyl-beta-D-thiogalactopyranoside. Harvested cells are disrupted and the insoluble cellular material is removed by centrifugation. The recombinants are purified from other contaminating proteins using nickel-nitrilotriacetic acid affinity chromatography. Protein samples for kinetic studies are dialyzed and stored at 4 °C in 10 mM TrisHCl, 500 mM NaCl, and 5% glycerol. [Pseudomonas putida]; Cultures with expressed SDH enzymes are incubated and then induced with 0.4 mM isopropyl-beta-D-thiogalactopyranoside. Harvested cells are disrupted and the insoluble cellular material is removed by centrifugation. The recombinants are purified from other contaminating proteins using nickel-nitrilotriacetic acid affinity chromatography. Protein samples for kinetic studies are dialyzed and stored at 4°C in 10 mM Tris-HCl, 500 mM NaCl, and 5% glycerol. [Pseudomonas putida]; Cultures with expressed SDH enzymes are incubated and then induced with 0.4 mM isopropyl-beta-D-thiogalactopyranoside. Harvested cells are disrupted and the insoluble cellular material is removed by centrifugation. The recombinants are purified from other contaminating proteins using nickel-nitrilotriacetic acid affinity chromatography. Protein samples for kinetic studies are dialyzed and stored at 4°C in 10 mM TrisHCl, 500 mM NaCl, and 5% glycerol. [Pseudomonas putida]

Han, C.; Hu, T.; Wu, D.; Qu, S.; Zhou, J.; Ding, J.; Shen, X.; Qu, D.; Jiang, H. X-ray crystallographic and enzymatic analyses of shikimate dehydrogenase from Staphylococcus epidermidis (2009), FEBS J., 276, 1125-1139.
Organisms: Staphylococcus epidermidis RP62A
Substrates and products: even in the presence of a high concentration of quinate (4 mM), SDH displays no activity using either NADP+ or NAD+ as a cofactor; shikimate + NAD(P)+ -> 3-dehydroshikimate + NAD(P)H + H+; shikimate + NAD+ <=> 3-dehydroshikimate + NADH + H+
Cofactors: NAD(P)+ (NADP+ is the preferred cofactor)
KM: 0.073 mM for shikimate (wild-type); 0.1 mM for NADP+ (wild-type); 0.227 mM for shikimate (mutant Y211F); 0.279 mM for NADP+ (mutant Y211F); 10.6 mM for NAD+ (wild-type)
kcat: 0.066 s-1 for shikimate (mutant Y211F); 22.8 s-1 for shikimate (wild-type); 87 s-1 for NAD+ (wild-type)
Variants: Y211F (results in a remarkable reduction in enzyme activity, leads to a significant decrease in kcat (345fold) and a minor increase in the Km (3fold) for shikimate. Tyr211 may play a major role in the catalytic process and a minor role in the initial substrate binding)
Subunits: monomer (gel filtration)
Molecular weight: 31000 Da (mutant Y211F, mass spectrometry); 31000 Da (mutant Y211F, sequence analysis); 31010 Da (recombinant SDH, mass spectrometry); 31010 Da (recombinant SDH, sequence analysis)
pH optimum: 11
pH range: 7-12
Crystal structure: at 4°C, using the hanging-drop vapor-diffusion method. SDH both in its ligand-free form and in complex with shikimate. Overall structure of apo-SDH is basically identical to that of the shikimate-SDH complex, both structures contain one molecule per asymmetric unit. Overall folding of SDH comprises the N-terminal alpha/beta domain for substrate binding and the C-terminal Rossmann fold for NADP binding. The active site is within a large groove between the two domains. Residue Tyr211 does not interact with shikimate in the binary SDH-shikimate complex structure. The main function of Tyr211 may be to stabilize the catalytic intermediate during catalysis. The NADP-binding domain of SDH is less conserved. The long helix specifically recognizing the adenine ribose phosphate is substituted with a short 310 helix in the NADP-binding domain. The interdomain angle of SDH is the widest among all known SDH structures, indicating an inactive open state of the SDH structure. Thus, a closing process may occur upon NADP+ binding to bring the cofactor close to the substrate for catalysis
Cloning: wild-type and mutant cloned into vector pET22b and transformed into Escherichia coli strain BL21(DE3). Selenomethionine-substituted SDH generated in the methionine auxotrophic Escherichia coli strain B834(DE3)
Purification: one-step purification by nickel-affinity chromatography

Rodrigues, V.d.a..S.; Basso, L.A.; Santos, D.S. Homogeneous recombinant Mycobacterium tuberculosis shikimate dehydrogenase production: an essential step towards target-based drug design (2009), Int. J. Biol. Macromol., 45, 200-205.
Organisms: Mycobacterium tuberculosis
Substrates and products: 3-dehydroshikimate + NADPH + H+ -> shikimate + NADP+
KM: 0.011 mM for NADPH; 0.029 mM for 3-dehydroshikimate
kcat: 50 s-1 for NADPH
Specific activity: 1.2 µmol/min/mg (crude extract); 14.1 µmol/min/mg (11.8fold purified enzyme)
Localisation: the freeze-thaw method is able to yield the mutant protein in soluble form, after growth at 37°C for 24 h with IPTG induction of Escherichia coli C41 (DE3) cells harboring the recombinant plasmid. Best recombinant protein expression protocol of the K69A mutant in insoluble form is using Escherichia coli C41(DE3) strain, grown at 37°C for 24 h after induction with 1 mM IPTG, and cell disruption by sonication. Solubilization of recombinant wild-type and K69A enzymes in inclusion bodies is achieved by either treating the pellet with the denaturant agent urea (3 or 6 M) or by treating with the non ionic detergent zwittergent 3-14 (5%)
Variants: D105A (the freeze-thaw method is able to yield the mutant protein in soluble form, after growth at 37°C for 24 h with IPTG induction of Escherichia coli C41 (DE3) cells harboring the recombinant plasmid); D105N (the freeze-thaw method is able to yield the mutant protein in soluble form, after growth at 37°C for 24 h with IPTG induction of Escherichia coli C41 (DE3) cells harboring the recombinant plasmid); K69A (the freeze-thaw method is able to yield the mutant protein in soluble form, after growth at 37°C for 24 h with IPTG induction of Escherichia coli C41 (DE3) cells harboring the recombinant plasmid. Best recombinant protein expression protocol of the K69A mutant in insoluble form is using Escherichia coli C41(DE3) strain, grown at 37°C for 24 h after induction with 1 mM IPTG, and cell disruption by sonication); K69H (the freeze-thaw method is able to yield the mutant protein in soluble form, after growth at 37°C for 24 h with IPTG induction of Escherichia coli C41 (DE3) cells harboring the recombinant plasmid); K69I (the freeze-thaw method is able to yield the mutant protein in soluble form, after growth at 37°C for 24 h with IPTG induction of Escherichia coli C41 (DE3) cells harboring the recombinant plasmid); K69Q (the freeze-thaw method is able to yield the mutant protein in soluble form, after growth at 37°C for 24 h with IPTG induction of Escherichia coli C41 (DE3) cells harboring the recombinant plasmid)
Subunits: x * 27000, SDS-PAGE
Molecular weight: 27000 Da (x * 27000, SDS-PAGE)
Cloning: plasmid pET23a(+)::aroE (either wild-type or mutants) transformed into Escherichia coli C41(DE3)
Purification: homogeneous recombinant mutant K69A and wild-type proteins are obtained by a three-step purification protocol, by gel filtration, 11.8fold

Barcellos, G.B.; Caceres, R.A.; de Azevedo, W.F. Structural studies of shikimate dehydrogenase from Bacillus anthracis complexed with cofactor NADP (2009), J. Mol. Model., 15, 147-155.
Organisms: Bacillus anthracis
Substrates and products: 3-dehydroshikimate + NADPH + H+ -> shikimate + NADP+ (structure of the enzyme is a compact alpha/beta sandwich with two distinct domains, responsible for binding substrate and NADP cofactor, respectively)
Cofactors: NADP+ (high affinity for the enzyme, the residues Gly130 and Ala131 are present in the N-terminal of the helix and those make positive electrostatic interactions with the phosphates of NADP cofactor)
Molecular weight: 30160 Da (molecular modeling)
pI: 6.55 (molecular modeling)

Cao, S.; Hu, Z.; Zheng, Y.; Lu, B. Effect of BTH on anthocyanin content and activities of related enzymes in Strawberry after harvest (2010), J. Agric. Food Chem., 58, 5801-5805.
Organisms: Fragaria x ananassa
Natural substrates and products: shikimate + NADP+ <=> 3-dehydroshikimate + NADPH + H+
Substrates and products: shikimate + NADP+ -> 3-dehydroshikimate + NADPH (assay at 24°C, pH 9.0)
Cofactors: NADP+; NADPH
Activators (+): benzo-thiadiazole-7-carbothioic acid S-methyl ester (activates the enzymes of the anthocyanin metabolism, including the shikimate dehydrogenase, and increases the anthocyanin content in strawberries after harvest, with SKDH playing a crucial role); S-methyl 1,2,3-benzothiadiazole-7-carbothioate (treatment of fruits)
Specific activity: during storage at 1°C, SKDH activity increases in all strawberries; 95 µmol/min/mg (value about, fruits without any treatment); 184 µmol/min/mg (after treatment with benzo-thiadiaziole-7-carbothioic acid S-methyl ester); 184 µmol/min/mg (pH 9.0, 25°C, fruits after harvest)
Function: metabolism (SKDH is one of the crucial enzymes in the biosynthesis of anthocyanin metabolites, overview)
Source tissue: fruit (after harvest, storage at 1°C, SKDH activity increases in all strawberries)
pH optimum: 9 (assay at)
Temperature optimum: 24 °C (assay at); 25 °C (assay at)
Storage: 1°C, storage for 10 days, increase of enzyme activity; storage at 1°C, SKDH activity increases in all strawberries

Rodrigues, V.S.; Breda, A.; Santos, D.S.; Basso, L.A. The conserved Lysine69 residue plays a catalytic role in Mycobacterium tuberculosis shikimate dehydrogenase (2009), BMC Res. Notes, 2, 227.
Organisms: Mycobacterium tuberculosis, no activity in Homo sapiens
Reaction and mechanism: shikimate + NADP+ = 3-dehydroshikimate + NADPH + H+ (catalytic mechanism, residue Lys69 plays a catalytic role and is not involved in substrate binding, overview) [Mycobacterium tuberculosis]
Natural substrates and products: 3-dehydroshikimate + NADPH + H+ <=> shikimate + NADP+ [Mycobacterium tuberculosis]
Substrates and products: 3-dehydroshikimate + NADPH + H+ <=> shikimate + NADP+ (catalytic mechanism, residue Lys69 plays a catalytic role and is not involved in substrate binding) [Mycobacterium tuberculosis]
Cofactors: NADP+ [Mycobacterium tuberculosis]; NADPH [Mycobacterium tuberculosis]
KM: steady-state kinetics of wild-type and mutant enzymes, overview [Mycobacterium tuberculosis]; 0.011 mM for NADPH (wild-type enzyme, pH 7.3, 25°C) [Mycobacterium tuberculosis]; 0.029 mM for 3-dehydroshikimate (wild-type enzyme, pH 7.3, 25°C) [Mycobacterium tuberculosis]; 0.03 mM for NADPH (mutant K69A, pH 7.3, 25°C) [Mycobacterium tuberculosis]; 0.076 mM for 3-dehydroshikimate (mutant K69A, pH 7.3, 25°C) [Mycobacterium tuberculosis]
kcat: 0.73 s-1 for 3-dehydroshikimate (mutant K69A, pH 7.3, 25°C) [Mycobacterium tuberculosis]; 50 s-1 for 3-dehydroshikimate (wild-type enzyme, pH 7.3, 25°C) [Mycobacterium tuberculosis]
kcat/KM: 9.6 mM-1 s-1 for 3-dehydroshikimate (mutant K69A, pH 7.3, 25°C) [Mycobacterium tuberculosis]; 24 mM-1 s-1 for NADPH (mutant K69A, pH 7.3, 25°C) [Mycobacterium tuberculosis]; 1700 mM-1 s-1 for 3-dehydroshikimate (wild-type enzyme, pH 7.3, 25°C) [Mycobacterium tuberculosis]; 4500 mM-1 s-1 for NADPH (wild-type enzyme, pH 7.3, 25°C) [Mycobacterium tuberculosis]
Function: metabolism (aroE-encoded shikimate dehydrogenase catalyzes the forth reaction in the shikimate pathway) [Mycobacterium tuberculosis]; the shikimate pathway is an attractive target for the development of antitubercular agents because it is essential in Mycobacterium tuberculosis, the causative agent of tuberculosis, but absent in humans [Mycobacterium tuberculosis]
Variants: K69A (site-directed mutagenesis, the mutant shows highly reduced activity compared to the wild-type enzyme, overview) [Mycobacterium tuberculosis]
Subunits: three-dimensional structure analysis of wild-type and mutant enzymes with bound substrates, overview [Mycobacterium tuberculosis]
pH optimum: 7.3 (assay at) [Mycobacterium tuberculosis]
Temperature optimum: 25 °C (assay at) [Mycobacterium tuberculosis]
Application: drug development (the enzyme can be a target for rational design of specific inhibitors, aiming at the development of antitubercular drugs) [Mycobacterium tuberculosis]

Lee, H.H. Overexpression, crystallization and preliminary X-ray crystallographic analysis of shikimate dehydrogenase from Archaeoglobus fulgidus (2011), Acta Crystallogr. Sect. F, 67, 1556-1558.
Organisms: Archaeoglobus fulgidus, Archaeoglobus fulgidus ATCC 49558
Subunits: dimer [Archaeoglobus fulgidus]; dimer (2 * 30202, calculated) [Archaeoglobus fulgidus]
Molecular weight: 30202 Da (2 * 30202, calculated) [Archaeoglobus fulgidus]; 60000 Da (dynamic light-scattering) [Archaeoglobus fulgidus]
Crystal structure: crystallized at 23°C using ammonium sulfate as a precipitant. Crystals grown in the presence of NADP+ diffract to 2.8 A resolution and belong to the trigonal space group P3(2)21 (or P3(2)21), with unit-cell parameters a = 111.3, b = 111.3, c = 76.2 A [Archaeoglobus fulgidus]; in complex with NADP+, to 2.8 A resolution. Crystal belong to space group P3221 [Archaeoglobus fulgidus]
Cloning: expression in Escherichia coli [Archaeoglobus fulgidus]; overexpression in Escherichia coli [Archaeoglobus fulgidus]
Application: agriculture (the enzyme is a target for the development of herbicides and antimicrobial agents) [Archaeoglobus fulgidus]

Enzyme: EC 1.1.1.25: shikimate dehydrogenase (NADP+).
Vogan 2003, Names used: SDH; shikimate 5-dehydrogenase
Ding 2007, Protein: Q6PUF9, Q6PUG0 (Q6PUF9: DHD/SHD-1; plastidic isozyme; Q6PUG0: cytosolic isoform; Q6PUG0: DHD/SHD-2; cytosolic isozyme)
Ding 2007, Names used: 3-dehydroquinate dehydratase/shikimate dehydrogenase; DHD/SHD; cf. EC 1.1.1.25
Schoepe 2008, Protein: aroE (Q9X5C9) (quinate/shikimate dehydrogenase)
Fonseca 2007, Protein: aroE (A5U5Q2) [Mycobacterium tuberculosis, Mycobacterium tuberculosis H37Rv]
Gan 2007, Protein: aroE (O67049)
Bagautdinov 2007, Protein: aroE (Q5SJF8) [Thermus thermophilus, Thermus thermophilus HB8 / ATCC 27634 / DSM 579]
Singh 2008, Protein: PP_3768 (Q88GF6), aroE (Q88IJ7), PP_2608 (Q88JP1), aroE (Q88K85), aroE (Q88RQ5) (PP_3768 (Q88GF6): homolog sdhL; aroE (Q88IJ7): homolog ael1; PP_2608 (Q88JP1): homolog rifl; aroE (Q88K85): homolog ydiB; aroE (Q88RQ5): homolog aroE) [Pseudomonas putida, Pseudomonas putida KT 2240]; aroE (Q88IJ7), aroE (Q88RQ5) [Pseudomonas putida KT2440]
Singh 2008, Names used: ael1 [Pseudomonas putida, Pseudomonas putida KT2440]; AroE [Pseudomonas putida, Pseudomonas putida KT2440]; rifI [Pseudomonas putida]; SDH [Pseudomonas putida, Pseudomonas putida KT2440]; sdhL [Pseudomonas putida]; shikimate dehydrogenase [Pseudomonas putida]
Han 2009, Protein: aroE (Q5HNV1)
Han 2009, Names used: SDH
Cao 2010, Names used: shikimate dehydrogenase; SKDH
Rodrigues 2009b, Protein: aroE (P95001) (gene aroE) [Mycobacterium tuberculosis]
Rodrigues 2009b, Names used: MtbSD [Mycobacterium tuberculosis]
Lee 2011a, Protein: aroE (O27957) [Archaeoglobus fulgidus, Archaeoglobus fulgidus ATCC 49558]
Lee 2011a, Names used: Af2327 [Archaeoglobus fulgidus]; AroE [Archaeoglobus fulgidus]; SDH [Archaeoglobus fulgidus]